Organism: Escherichia coli K-12 MG1655
EC: 2.5.1.78
General function: Involved in riboflavin biosynthetic process
Specific function: Riboflavin synthase is a bifunctional enzyme complex catalyzing the formation of riboflavin from 5-amino-6-(1'-D)- ribityl-amino-2,4(1H,3H)-pyrimidinedione and L-3,4-dihydrohy-2- butanone-4-phosphate via 6,7-dimethyl-8-lumazine. The beta subunit catalyzes the condensation of 5-amino-6-(1'-D)-ribityl-amino- 2,4(1H,3H)-pyrimidinedione with L-3,4-dihydrohy-2-butanone-4- phosphate yielding 6,7-dimethyl-8-lumazine

Metabolites:
3,4-Dihydroxy-2-butanone-4-P; 5-amino-6-(D-ribitylamino)uracil; 5-Amino-6-ribitylamino uracil; 6,7-Dimethyl-8-(1-D-ribityl)lumazine; Inorganic phosphate; L-3,4-Dihydroxybutan-2-one 4-phosphate; Phosphate; Riboflavin; Water

Gene Ontology:
Component: macromolecular complex; protein complex; riboflavin synthase complex
Process: metabolic process; nitrogen compound metabolic process; riboflavin biosynthetic process; riboflavin metabolic process

References:
PMID 9278503, PMID 16738553, PMID 8969176, PMID 1406588

Protein: 6,7-dimethyl-8-ribityllumazine synthase (ribH, b0415, UniProt P61714); also called DMRL synthase, Lumazine synthase, Riboflavin synthase beta chain